Anethole (cpd07316) in ModelSEED biochemistry

formula C10H12O, charge 0, mass 148.0; SMILES C/C=C/c1ccc(OC)cc1; InChIKey RUVINXPYWBROJD-ONEGZZNKSA-N

Synonyms: (E)-1-(4-methoxyphenyl)propene; (E)-1-methoxy-4-(1-propenyl)benzene; (E)-anethole; (E)-1-(4-Methoxyphenyl)propene; (E)-1-Methoxy-4-(1-propenyl)benzene; (E)-Anethole; (E)-p-Propenylanisole; 1-methoxy-4-[(1E)-prop-1-en-1-yl]benzene

KEGG C10428; MetaCyc CPD-9930; ChEBI 35616

Formed in:
- S-Adenosyl-L-methionine + anol <=> S-Adenosyl-homocysteine + H+ + Anethole (rxn25495)
Consumed in:
- Anethole => Isoeugenol (rxn25496)
- H2O + Anethole => 2 H+ + pseudoisoeugenol (rxn25504)
- NADPH + O2 + H+ + Anethole => H2O + NADP + pseudoisoeugenol (rxn59668)